Organism: Homo sapiens
Source: CollecTRI2
Regulator class: DNA-binding transcription factor
Content: signed links from curated resources and from text mining of abstracts (ExTRI2); counts in brackets are statements of an increase or a decrease

Activated targets (3):
- PTP4A3 (protein tyrosine phosphatase 4A3): ExTRI2 (3 up, 0 down); PMID 29266303
- SRRM2 (serine/arginine repetitive matrix 2): ExTRI2 (2 up, 0 down); PMID 36654960
- RB1 (RB transcriptional corepressor 1): ExTRI2; PMID 37567972

Repressed targets (4):
- TAC3 (tachykinin precursor 3): ExTRI2; PMID 26671628
- KISS1 (KiSS-1 metastasis suppressor): ExTRI2; PMID 26671628
- CCND1 (cyclin D1): ExTRI2 (1 up, 1 down); PMID 31286678
- CDKN1A (cyclin dependent kinase inhibitor 1A): ExTRI2; PMID 37567972

Regulator: GATAD1 (GATA zinc finger domain containing 1)
